Organism: Streptococcus pyogenes serotype M1

Member: Putative dihydroorotate dehydrogenase A (fumarate), gene pyrD (SPy_1432), UniProt Q99Z28, EC 1.3.98.1
  (S)-dihydroorotate + fumarate = orotate + succinate [RHEA:30059]
  Cofactors: FMN
  Location: Cytoplasm

Sub-pathway: (S)-dihydroorotate from bicarbonate
Step 1 of 3: Carbamoyl phosphate synthase small chain, gene carA (SPy_0833), UniProt P63735, EC 6.3.5.5
  hydrogencarbonate + L-glutamine + 2 ATP + H2O = carbamoyl phosphate + L-glutamate + 2 ADP + phosphate + 2 H(+) [RHEA:18633]
  L-glutamine + H2O = L-glutamate + NH4(+) [RHEA:15889]
  Function: Small subunit of the glutamine-dependent carbamoyl phosphate synthetase (CPSase). CPSase catalyzes the formation of carbamoyl phosphate from the ammonia moiety of glutamine, carbonate, and phosphate donated by ATP, constituting the first step of 2 biosynthetic pathways, one leading to arginine and/or urea and the other to pyrimidine nucleotides. The small subunit (glutamine amidotransferase) binds and cleaves glutamine to supply the large subunit with the substrate ammonia.
  Evidence for the pathway: by sequence model
Step 1 of 3: Carbamoyl phosphate synthase large chain, gene carB (SPy_0835), UniProt Q9A0C6, EC 6.3.4.16, 6.3.5.5
  hydrogencarbonate + L-glutamine + 2 ATP + H2O = carbamoyl phosphate + L-glutamate + 2 ADP + phosphate + 2 H(+) [RHEA:18633]
  hydrogencarbonate + NH4(+) + 2 ATP = carbamoyl phosphate + 2 ADP + phosphate + 2 H(+) [RHEA:18029]
  Cofactors: Mg(2+), Mn(2+)
  Evidence for the pathway: by sequence model
Step 2 of 3: Aspartate carbamoyltransferase catalytic subunit, gene pyrB (SPy_0832), UniProt P65620, EC 2.1.3.2
  carbamoyl phosphate + L-aspartate = N-carbamoyl-L-aspartate + phosphate + H(+) [RHEA:20013]
  Function: Catalyzes the condensation of carbamoyl phosphate and aspartate to form carbamoyl aspartate and inorganic phosphate, the committed step in the de novo pyrimidine nucleotide biosynthesis pathway.
  Evidence for the pathway: by sequence model
Step 3 of 3: Dihydroorotase, gene pyrC (SPy_0907), UniProt Q9A071, EC 3.5.2.3
  (S)-dihydroorotate + H2O = N-carbamoyl-L-aspartate + H(+) [RHEA:24296]
  Cofactors: Zn(2+)
  Function: Catalyzes the reversible cyclization of carbamoyl aspartate to dihydroorotate.
  Evidence for the pathway: by sequence model

Sub-pathway: UMP from orotate
Step 1 of 2: Orotate phosphoribosyltransferase, gene pyrE (SPy_0901), UniProt Q9A076, EC 2.4.2.10
  orotidine 5'-phosphate + diphosphate = orotate + 5-phospho-alpha-D-ribose 1-diphosphate [RHEA:10380]
  Cofactors: Mg(2+)
  Function: Catalyzes the transfer of a ribosyl phosphate group from 5-phosphoribose 1-diphosphate to orotate, leading to the formation of orotidine monophosphate (OMP).
  Evidence for the pathway: by sequence model
Step 2 of 2: Orotidine 5'-phosphate decarboxylase, gene pyrF (SPy_0900), UniProt Q9A077, EC 4.1.1.23
  orotidine 5'-phosphate + H(+) = UMP + CO2 [RHEA:11596]
  Evidence for the pathway: by sequence model

Pathway: UMP biosynthesis via de novo pathway (pyrimidine metabolism) in Streptococcus pyogenes serotype M1.
